SYCE1 (Homo sapiens): relations recorded in Comparative Toxicogenomics Database
Pathway Commons computed the links between genes from records about chemicals. Many just mean that two genes share a chemical or a treatment in the cited papers.

SYCE1 is affected by CGP 52608 [PMID 28238834]; aristolochic acid A [PMID 33212167]; benzo[a]pyrene [PMID 27901495]; valproic acid [PMID 29154799].
SYCE1 is in a complex with RORA.